# Codonopsine
KEGG compound C10137

Properties
  Formula: C14H21NO4
  Exact mass: 267.1471
  Mol weight: 267.32

Cross-references
  CAS: 26989-20-8
  PubChem: 12323
  KNApSAcK: C00002029
  NIKKAJI: J245.953A
